A lipid-related gene of Arabidopsis thaliana (LIPID MAPS Proteome Database).

Disruption Phenotype: Increased sensitivity to lead ions. {ECO:0000269 PubMed:18182029}.
Function: Binds medium- and long-chain acyl-CoA esters with very high affinity. Can interact in vitro with arachidonyl-CoA, barely with oleoyl-CoA, but not with palmitoyl-CoA. Confers tolerance and binds to lead ions Pb(2+), probably by promoting lead translocation from roots to shoots. May function as an intracellular carrier of acyl-CoA esters (By similarity). {ECO:0000250}.
Induction: In roots by lead. {ECO:0000269 PubMed:18182029}.
Ptm: Glycosylated. In seeds, localized in the outer integument. {ECO:0000269 PubMed:9862500}.
Similarity: Belongs to the ACBP family. {ECO:0000305}.
Similarity: Contains 1 ACB (acyl-CoA-binding) domain. {ECO:0000255 PROSITE-ProRule:PRU00573}.
Similarity: Contains 3 ANK repeats. {ECO:0000255 PROSITE- ProRule:PRU00023}.
Subcellular Location: Cell membrane; Single-pass membrane protein. Secreted, cell wall. Endoplasmic reticulum membrane; Single-pass membrane protein. Note=Detected in the cell walls of the outer integument cells at the seed coat.
Subunit: Interacts with RAP2-12. {ECO:0000269 PubMed:22020282}.
Tissue Specificity: Expressed at low levels in roots, stems, leaves, flowers, and siliques, especially within seeds. {ECO:0000269 PubMed:9862500, ECO:0000269 Ref.9}.
GO function: fatty-acyl-CoA binding (IDA); lead ion binding (IDA); lipid binding (IDA); phosphatidic acid binding (IDA)
GO process: lipid metabolic process (IMP); lipid transport (TAS); regulation of seed germination (IMP); regulation of seedling development (IMP); response to abscisic acid (IEP); response to cold (IMP); response to lead ion (IEP); seed dormancy process (IMP)
GO component: endoplasmic reticulum (IEA); extracellular region (IEA); integral component of membrane (IEA); plant-type cell wall (IDA); plasma membrane (IDA)
Domains: Acyl-CoA-binding protein, ACBP; Ankyrin repeat; Ankyrin repeat-containing domain; FERM/acyl-CoA-binding protein, 3-helical bundle

This is ACBP1, acyl-CoA binding protein 1 (Arabidopsis thaliana).